trans-synaptic complex NRXN1B-CBLN2-GRID1 regulates NMDAR signaling. (Human)
Organism: Homo sapiens
Type: Gene Ontology causal activity model
Gene products: CBLN2, GRID1, NRXN1

Activities in causal order:
1. signaling receptor regulator activity, enabled by trans-synaptic protein complex (made of CBLN2, GRID1, NRXN1) [PMID 34135511]
   input: NMDA selective glutamate receptor complex [PMID 34135511]
   occurs in: synapse [PMID 34135511]
   part of: trans-synaptic signaling by trans-synaptic complex, modulating synaptic transmission [PMID 34135511]
   indirectly positively regulates (+) step 2 (NMDA selective glutamate receptor complex NMDA glutamate receptor activity) [PMID 34135511]
2. NMDA glutamate receptor activity, enabled by NMDA selective glutamate receptor complex [PMID 34135511]
   occurs in: postsynaptic membrane [PMID 34135511]
   part of: NMDA selective glutamate receptor signaling pathway [PMID 34135511]